# arabinan degradation locus of Ruminiclostridium cellulolyticum (PUL0114)

Experimentally studied polysaccharide utilization locus (dbCAN-PUL).
Substrate: arabinan
Direction: degradation
Organism: Ruminiclostridium cellulolyticum
Genome: CP001348.1, 1505662-1537237
Loci: Ccel_1229-Ccel_1242
Evidence: recombinant protein expression, enzyme activity assay
PMID: 31198441
CAZyme families: CE1|CBM6,GH10|CBM6,GH146|CBM22,GH27|CBM6,GH2|CBM6,GH30_8|CBM6,GH43_10|CBM91|CBM6,GH43_16|CBM6,GH43_29|CBM6,GH59|CBM6,GH62|CBM6,GH62|CBM6|CE6,GH95|CBM32|CBM6
Paper: The xyl-doc gene cluster of Ruminiclostridium cellulolyticum encodes GH43- and GH62-alpha-l-arabinofuranosidases with complementary modes of action. 31198441, Biotechnol Biofuels. 2019 Jun 10;12:144. doi: 10.1186/s13068-019-1483-y. eCollection 2019.

BACKGROUND: The alpha-l-arabinofuranosidases (alpha-l-ABFs) are exoenzymes involved in the hydrolysis of alpha-l-arabinosyl linkages in plant cell wall polysaccharides. They play a crucial role in the degradation of arabinoxylan and arabinan and they are used in many biotechnological applications. Analysis of the genome of R. cellulolyticum showed that putative cellulosomal alpha-l-ABFs are exclusively encoded by the xyl-doc gene cluster, a large 32-kb gene cluster. Indeed, among the 14 Xyl-Doc enzymes encoded by this gene cluster, 6 are predicted to be alpha-l-ABFs belonging to the CAZyme families GH43 and GH62. RESULTS: The biochemical characterization of these six Xyl-Doc enzymes revealed that four of them are alpha-l-ABFs. GH43(16)-1229 (RcAbf43A) which belongs to the subfamily 16 of the GH43, encoded by the gene at locus Ccel_1229, has a low specific activity on natural substrates and can cleave off arabinose decorations located at arabinoxylan chain extremities. GH43(10)-1233 (RcAbf43A(d2,3)), the product of the gene at locus Ccel_1233, belonging to subfamily 10 of the GH43, can convert the double arabinose decorations present on arabinoxylan into single O2- or O3-linked decorations with high velocity (k (cat) = 16.6 +/- 0.6 s(-1)). This enzyme acts in synergy with GH62-1234 (RcAbf62A(m2,3)), the product of the gene at locus Ccel_1234, a GH62 alpha-l-ABF which hydrolyzes alpha-(1 --> 3) or alpha-(1 --> 2)-arabinosyl linkages present on polysaccharides and arabinoxylooligosaccharides monodecorated. Finally, a bifunctional enzyme, GH62-CE6-1240 (RcAbf62B(m2,3)Axe6), encoded by the gene at locus Ccel_1240, which contains a GH62-alpha-l-ABF module and a carbohydrate esterase (CE6) module, catalyzes deacylation of plant cell wall polymers and cleavage of arabinosyl mono-substitutions. These enzymes are also active on arabinan, a component of the type I rhamnogalacturonan, showing their involvement in pectin degradation. CONCLUSION: Arabinofuranosyl decorations on arabinoxylan and pectin strongly inhibit the action of xylan-degrading enzymes and pectinases. alpha-l-ABFs encoded by the xyl-doc gene cluster of R. cellulolyticum can remove all the decorations present in the backbone of arabinoxylan and arabinan, act synergistically, and, thus, play a crucial role in the degradation of plant cell wall polysaccharides.

Genes in order:

Ccel_1229, 1-1608 (+): CAZyme, GH43_16 + CBM6
Ccel_1230, 1714-3339 (+): CAZyme, GH10 + CBM6
Ccel_1231, 3407-4981 (+): CAZyme, GH43_29 + CBM6
Ccel_1232, 5004-6476 (+): CAZyme, CE1 + CBM6
Ccel_1233, 6552-8792 (+): CAZyme, GH43_10 + CBM91 + CBM6
Ccel_1234, 8876-10486 (+): CAZyme, GH62 + CBM6
Ccel_1235, 10561-12090 (+): CAZyme, GH43_29 + CBM6
Ccel_1236, 12179-15046 (+): CAZyme, GH146 + CBM22
Ccel_1237, 15155-16969 (+): CAZyme, GH27 + CBM6
Ccel_1238, 16999-20367 (+): CAZyme, GH59 + CBM6
Ccel_1239, 20431-23478 (+): CAZyme, GH2 + CBM6
Ccel_1240, 23539-25881 (+): CAZyme, GH62 + CBM6 + CE6
Ccel_1241, 26098-29592 (+): CAZyme, GH95 + CBM32 + CBM6
Ccel_1242, 29687-31576 (+): CAZyme, GH30_8 + CBM6